Hydrogen sulfide biosynthesis in Bacillus subtilis (strain 168)

Class: Sulfur metabolism

Sub-pathway: sulfite from sulfate
Member: Adenosine 5'-phosphosulfate reductase 1, gene cysH (BSU15570), UniProt P94498, EC 1.8.4.10
  [thioredoxin]-disulfide + sulfite + AMP + 2 H(+) = adenosine 5'-phosphosulfate + [thioredoxin]-dithiol [RHEA:21976] PMID:12072441
  Cofactors: [4Fe-4S] cluster
  Location: Cytoplasm
  Function: Catalyzes the formation of sulfite from adenosine 5'-phosphosulfate (APS) using thioredoxin as an electron donor.
  Evidence for the pathway: by sequence model
Member: Adenosine 5'-phosphosulfate reductase 2, gene cysH1 (BSU10930), UniProt O06737, EC 1.8.4.10
  [thioredoxin]-disulfide + sulfite + AMP + 2 H(+) = adenosine 5'-phosphosulfate + [thioredoxin]-dithiol [RHEA:21976]
  Cofactors: [4Fe-4S] cluster
  Location: Cytoplasm
  Function: Catalyzes the formation of sulfite from adenosine 5'-phosphosulfate (APS) using thioredoxin as an electron donor.
  Evidence for the pathway: by sequence model
Step 1 of 3: Sulfate adenylyltransferase, gene sat (BSU15590), UniProt O34764, EC 2.7.7.4
  sulfate + ATP + H(+) = adenosine 5'-phosphosulfate + diphosphate [RHEA:18133]
Step 1 of 3: Probable sulfate adenylyltransferase, gene yitA (BSU10920), UniProt O06736, EC 2.7.7.4
  sulfate + ATP + H(+) = adenosine 5'-phosphosulfate + diphosphate [RHEA:18133]
Step 2 of 3: Probable adenylyl-sulfate kinase, gene cysC (BSU15600), UniProt O34577, EC 2.7.1.25
  adenosine 5'-phosphosulfate + ATP = 3'-phosphoadenylyl sulfate + ADP + H(+) [RHEA:24152]
Step 2 of 3: Probable adenylyl-sulfate kinase, gene yisZ (BSU10910), UniProt O06735, EC 2.7.1.25
  adenosine 5'-phosphosulfate + ATP = 3'-phosphoadenylyl sulfate + ADP + H(+) [RHEA:24152]
  Function: Catalyzes the synthesis of activated sulfate.

Sub-pathway: hydrogen sulfide from sulfite (NADPH route)
Step 1 of 1: Sulfite reductase [NADPH] hemoprotein beta-component, gene cysI (BSU33430), UniProt O32213, EC 1.8.1.2
  hydrogen sulfide + 3 NADP(+) + 3 H2O = sulfite + 3 NADPH + 4 H(+) [RHEA:13801]
  Cofactors: siroheme, [4Fe-4S] cluster
Step 1 of 1: Sulfite reductase [NADPH] flavoprotein alpha-component, gene cysJ (BSU33440), UniProt O32214, EC 1.8.1.2
  hydrogen sulfide + 3 NADP(+) + 3 H2O = sulfite + 3 NADPH + 4 H(+) [RHEA:13801]
  Cofactors: FAD, FMN
  Function: Component of the sulfite reductase complex that catalyzes the 6-electron reduction of sulfite to sulfide. This is one of several activities required for the biosynthesis of L-cysteine from sulfate. The flavoprotein component catalyzes the electron flow from NADPH -> FAD -> FMN to the hemoprotein component (Probable).
